MNXR174999: beta-glucan-transporting ATPase

Reaction: H(+) [side 1] + ADP [side 1] + beta-D-cellohexaose [side 2] + phosphate [side 1] = ATP [side 1] + beta-D-cellohexaose [side 1] + H2O [side 1]
Mass and charge balanced. Transport between compartments.
Compounds:
- H(+) (MNXM1; mnx:PROTON), H, charge 1, SMILES [H+]
- ADP (MNXM40333; chebi:456216), C10H12N5O10P2, charge -3, SMILES NC1=NC=NC2=C1N=CN2[C@@H]1O[C@H](COP(=O)([O-])OP(=O)([O-])[O-])[C@@H](O)[C@H]1O
- beta-D-cellohexaose (MNXM736496; chebi:49533), C36H62O31, charge 0, SMILES OC[C@H]1O[C@@H](O[C@H]2[C@H](O)[C@@H](O)[C@H](O[C@H]3[C@H](O)[C@@H](O)[C@H](O[C@H]4[C@H](O)[C@@H](O)[C@H](O[C@H]5[C@H](O)[C@@H](O)[C@H](O[C@H]6[C@H](O)[C@@H](O)[C@H](O)O[C@@H]6CO)O[C@@H]5CO)O[C@@H]4CO)O[C@@H]3CO)O[C@@H]2CO)[C@H](O)[C@@H](O)[C@@H]1O
- phosphate (MNXM9; chebi:43474), HO4P, charge -2, SMILES [H]OP(=O)([O-])[O-]
- ATP (MNXM3; chebi:30616), C10H12N5O13P3, charge -4, SMILES NC1=NC=NC2=C1N=CN2[C@@H]1O[C@H](COP(=O)([O-])OP(=O)([O-])OP(=O)([O-])[O-])[C@@H](O)[C@H]1O
- H2O (WATER; mnx:WATER), H2O, charge 0, SMILES [H]O[H]
EC numbers: 3.6.3.42 (Transferred entry: 7.5.2.3)

The same reaction in each source database:
- ModelSEED rxn18695 (beta-glucan-transporting ATPase; 3.6.3.42-RXN.ce.metaexp.CPD-13238_CPD-13238; ATP phosphohydrolase (beta-glucan-exporting)): H2O [inside] + ATP [inside] + Cellohexaose [inside] = ADP [inside] + Phosphate [inside] + H+ [inside] + Cellohexaose [outside]
